iYali: Phagosome
Organism: Yarrowia lipolytica
2 reactions and 13 genes.

1. V-ATPase, Golgi (y001085), EC 3.1.-.-, 3.6.3.14
   ATP [cytoplasm] + H+ [cytoplasm] + H2O [cytoplasm] => ADP [cytoplasm] + 2 H+ [Golgi] + phosphate [cytoplasm]
   Genes: YALI0E27346g and YALI0A09900g and YALI0F24475g and YALI0D00583g and YALI0E16192g and YALI0F09405g and YALI0E11355g and YALI0A11143g and YALI0F16181g and YALI0E09933g and YALI0F15631g and YALI0E31471g and YALI0E08617g
   Evidence: PMID 11278748, 11836511

2. V-ATPase, vacuole (y001086), EC 3.1.-.-, 3.6.3.14
   ATP [cytoplasm] + H+ [cytoplasm] + H2O [cytoplasm] => ADP [cytoplasm] + 2 H+ [vacuole] + phosphate [cytoplasm]
   Genes: YALI0E27346g and YALI0A09900g and YALI0F24475g and YALI0D00583g and YALI0E16192g and YALI0F09405g and YALI0E11355g and YALI0A11143g and YALI0F16181g and YALI0E09933g and YALI0F15631g and YALI0E31471g and YALI0E08617g
   Evidence: PMID 11278748, 11836511